Pathway figure: Unraveling the Genetics of Human Obesity
Paper: Unraveling the Genetics of Human Obesity. David M Mutch, et al. PLoS Genet. 2006 Dec;2(12):e188. PMC1756898, F1
Possible Homo sapiens genes, matched automatically to the figure's text: POMC, MC4R, LEPR, NPY, AGRP, GHR, BDNF

Caption: The integration of signals from peripheral tissues in the hypothalamus is fundamental to the regulation of energy homeostasis. Distinct neuronal populations propagate the signaling of various molecules to control food intake and satiety. POMC neurons in the arcuate nucleus are activated by leptin and insulin and produce α-MSH, which then activates the MC4R receptor in the paraventricular nucleus, resulting in a satiety signal. The downstream roles of SIM1, BDNF, and TKRB are currently being explored. In contrast, a separate group of neurons expressing NPY and AGRP produce molecules that act as potent inhibitors of MC4R signaling. A dysfunction in these pathways will disrupt energy homeostasis. AGRP, agouti-related protein; α-MSH, alpha melanocyte stimulating hormone receptor; BDNF, brain-derived neurotropic factor; GHR, ghrelin receptor; ISR, insulin receptor; LepR, leptin receptor; NPY, neuropeptide Y; PC1 and 2, proconvertase 1 and 2; POMC, proopiomelanocortin; SIM1, single-minded homolog 1 (Drosophila); TRKB, tyrosine kinase receptor.
